EC 3.4.21.B55: pyrolysin (BRENDA)
Reaction: endopeptidase with two preferential cleavage sites in alphaS1-casein, at bonds Gln9-/-Gly10 and Leu16-/-Asn17
Class: Hydrolases > Acting on peptide bonds (peptidases) > Serine endopeptidases

Protein:
- Pyrococcus furiosus [Zeng 2014, Gao 2017]
- pls (P72186); Pyrococcus furiosus [Dai 2012, Eggen 1990, Voorhorst 1996, de Vos 2001]

Substrates and products:
- no activity with Ala-Ala-Phe-4-nitroanilide or pyroglutamyl-Pro-Val-4-nitroanilide; Pyrococcus furiosus [Voorhorst 1996]
- azocasein + H2O -> ?; Pyrococcus furiosus [Dai 2012, Zeng 2014]
- beta-casein + H2O -> ?; Pyrococcus furiosus [Voorhorst 1996]
- casein + H2O -> ?; Pyrococcus furiosus [Eggen 1990, de Vos 2001]
- D-Val-Leu-Lys-4-nitroanilide + H2O -> D-Val-Leu-Lys + 4-nitroaniline (41% of the activity compared to succinyl-Ala-Ala-Pro-Lys-4-nitroanilide); Pyrococcus furiosus [Voorhorst 1996]
- kappa-casein + H2O -> ?; Pyrococcus furiosus [Voorhorst 1996]
- methoxysuccinyl-Arg-Pro-Tyr-4-nitroanilide + H2O -> methoxysuccinyl-Arg-Pro-Tyr + 4-nitroaniline (52% of the activity compared to succinyl-Ala-Ala-Pro-Lys-4-nitroanilide); Pyrococcus furiosus [Voorhorst 1996]
- RPKHPIKHQGLPQEVLNENLLRF + H2O -> RPKHPIKHQ + GLPQEVL + NENLLRF (i.e. alphaS1-casein-(123) can be completely degraded by pyrolysin resulting in the appearance of four new peptides that are identified based on their retention time. Prolonged incubation shows a decrease of the peptides 116 and 1023 and the appearance of new cleavage products. Pyrolysin is an endopeptidase with two preferential cleavage sites in alphaS1-casein, at bonds 910 and 1617); Pyrococcus furiosus [Voorhorst 1996]
- succinyl-AAPK-4-nitroanilide + H2O -> succinyl-AAPK + 4-nitroaniline; Pyrococcus furiosus [Gao 2017]
- succinyl-Ala-Ala-Pro-Arg-4-nitroanilide + H2O -> succinyl-Ala-Ala-Pro-Arg + 4-nitroaniline (32% of the activity compared to succinyl-Ala-Ala-Pro-Lys-4-nitroanilide); Pyrococcus furiosus [Voorhorst 1996]
- succinyl-Ala-Ala-Pro-Lys-4-nitroanilide + H2O -> succinyl-Ala-Ala-Pro-Lys + 4-nitroaniline; Pyrococcus furiosus [Dai 2012, Voorhorst 1996, Zeng 2014]
- succinyl-Ala-Ala-Pro-Met-4-nitroanilide + H2O -> succinyl-Ala-Ala-Pro-Met + 4-nitroaniline (13% of the activity compared to succinyl-Ala-Ala-Pro-Lys-4-nitroanilide); Pyrococcus furiosus [Voorhorst 1996]
- succinyl-Ala-Ala-Pro-Phe-4-nitroanilide + H2O -> succinyl-Ala-Ala-Pro-Phe + 4-nitroaniline (14% of the activity compared to succinyl-Ala-Ala-Pro-Lys-4-nitroanilide); Pyrococcus furiosus [Voorhorst 1996]
- succinyl-Glu-Ala-Pro-Phe-4-nitroanilide + H2O -> succinyl-Glu-Ala-Pro-Phe + 4-nitroaniline (7% of the activity compared to succinyl-Ala-Ala-Pro-Lys-4-nitroanilide); Pyrococcus furiosus [Voorhorst 1996]
- succinyl-Lys-Ala-Pro-Phe-4-nitroanilide + H2O -> succinyl-Lys-Ala-Pro-Phe + 4-nitroaniline (65% of the activity compared to succinyl-Ala-Ala-Pro-Lys-4-nitroanilide); Pyrococcus furiosus [Voorhorst 1996]

Metals and ions:
- Ca2+ (stimulates); Pyrococcus furiosus [de Vos 2001]
- Ca2+ (supplementation of Na+, Ca2+, or Mg2+ salts at concentrations similar to those in seawater leads to an increase in enzyme activity. The activity level increases with the increase of the salt concentrations from 0.1 mM to 10 mM); Pyrococcus furiosus [Zeng 2014]
- Mg2+ (supplementation of Na+, Ca2+, or Mg2+ salts at concentrations similar to those in seawater leads to an increase in enzyme activity. The activity level increases with the increase of the salt concentrations from 5 mM to 50 mM); Pyrococcus furiosus [Zeng 2014]
- Na+ (supplementation of Na+, Ca2+, or Mg2+ salts at concentrations similar to those in seawater leads to an increase in enzyme activity. The activity level increases with the increase of the salt concentrations from 40 mM to 600 mM); Pyrococcus furiosus [Zeng 2014]

Inhibitors (-):
- no inhibition by cysteine-type protease inhibitors pCMB and iodoacetate; Pyrococcus furiosus [Eggen 1990]
- diisopropyl fluorophosphate (0.5 mM, complete inhibition); Pyrococcus furiosus [Eggen 1990]
- EDTA (10 mM, 27% inhibition); Pyrococcus furiosus [Eggen 1990]
- PMSF (1 mM, 87% inhibition); Pyrococcus furiosus [Eggen 1990]

KM:
- 2.27 mM for succinyl-AAPK-4-nitroanilide (90°C, pH 7.5); Pyrococcus furiosus [Gao 2017]
- 3.32 mM for succinyl-Ala-Ala-Pro-Lys-4-nitroanilide (pH 7.5, 90°C, mature enzyme); Pyrococcus furiosus [Dai 2012]
- 3.83 mM for succinyl-Ala-Ala-Pro-Lys-4-nitroanilide (pH 7.5, 90°C, mature enzyme lacking the C-terminal extension (mPlsDELTAC740)); Pyrococcus furiosus [Dai 2012]

kcat:
- 1726 s-1 for succinyl-AAPK-4-nitroanilide (90°C, pH 7.5); Pyrococcus furiosus [Gao 2017]
- 1893 s-1 for succinyl-Ala-Ala-Pro-Lys-4-nitroanilide (pH 7.5, 90°C, mature enzyme lacking the C-terminal extension (mPlsDELTAC740)); Pyrococcus furiosus [Dai 2012]
- 3128 s-1 for succinyl-Ala-Ala-Pro-Lys-4-nitroanilide (pH 7.5, 90°C, mature enzyme); Pyrococcus furiosus [Dai 2012]

kcat/KM:
- 494 mM-1 s-1 for succinyl-Ala-Ala-Pro-Lys-4-nitroanilide (pH 7.5, 90°C, mature enzyme lacking the C-terminal extension (mPlsDELTAC740)); Pyrococcus furiosus [Dai 2012]
- 942 mM-1 s-1 for succinyl-Ala-Ala-Pro-Lys-4-nitroanilide (pH 7.5, 90°C, mature enzyme); Pyrococcus furiosus [Dai 2012]

Localisation:
- no activity is observed in the medium when Pyrococcus furiosus is grown in batch culture; Pyrococcus furiosus [Eggen 1990]
- cell envelope (75% of the activity is associated with the cell-envelope); Pyrococcus furiosus [Eggen 1990]
- cytoplasm (25% of the activity was located in the cytoplasm); Pyrococcus furiosus [Eggen 1990]
- extracellular; Pyrococcus furiosus [Zeng 2014]
- membrane; Pyrococcus furiosus [Voorhorst 1996]

Post-translational modification:
- proteolytic modification (the maturation of the enzyme involves autoprocessing of both the N-propeptide and a C-terminal propeptide. The long C-terminal extension can be dissected into a C-terminal propeptide and a C-terminal extension (CTEm) that is attached to the catalytic domain of the mature enzyme. Both of these propeptides assist in achieving pyrolysin hyperthermostability); Pyrococcus furiosus [Dai 2012]

Variants:
- D132A (the purified mature form of the variant enzyme exhibits specific activity similar to that of wild-type enzyme. The heat inactivation profile of the mutant enzyme is similar to that of the wild-type enzyme at 95°C. It retains lower residual activities than that of the wild-type enzyme following incubation with EGTA at 95°C. These data indicate that the mutated residue is involved in calcium binding at the Ca3 site, which is required to stabilize pyrolysin); Pyrococcus furiosus [Gao 2017]
- D132A/D136A (the purified mature form of the variant enzyme exhibits specific activity similar to that of wild-type enzyme); Pyrococcus furiosus [Gao 2017]
- D132A/N134A (the purified mature form of the variant enzyme exhibits specific activity similar to that of wild-type enzyme. In the presence of EGTA, the protein quantity of very unstable variants enzyme does not decrease as much as that of the wild-type enzyme following heat treatment at 95°C); Pyrococcus furiosus [Gao 2017]
- D132A/N134A/D136A (the purified mature form of the variant enzyme exhibits specific activity similar to that of wild-type enzyme); Pyrococcus furiosus [Gao 2017]
- D132N/D136N (the heat inactivation profile of the mutant enzyme is similar to that of the wild-type enzyme at 95°C. It retains lower residual activities than that of the wild-type enzyme following incubation with EGTA at 95°C. These data indicate that the mutated residue is involved in calcium binding at the Ca3 site, which is required to stabilize pyrolysin); Pyrococcus furiosus [Gao 2017]
- D136A (the purified mature form of the variant enzyme exhibits specific activity similar to that of wild-type enzyme. The heat inactivation profile of the mutant enzyme is similar to that of the wild-type enzyme at 95°C. It retains lower residual activities than that of the wild-type enzyme following incubation with EGTA at 95°C. These data indicate that the mutated residue is involved in calcium binding at the Ca3 site, which is required to stabilize pyrolysin); Pyrococcus furiosus [Gao 2017]
- D138A/Q139A/E140A/D141A (the mutant enzyme displays heat resistance similar to that of the WT under nonchelating conditions but exhibits decreased residual activity compared to the wild-type enzyme following incubation with EGTA at 95°C. These results suggest that the residues downstream of motif 1 also contribute to calcium binding at the Ca3 site); Pyrococcus furiosus [Gao 2017]
- D161A (maturation defective variant); Pyrococcus furiosus [Gao 2017]
- D161A/D163A (the variant proform is capable of maturation, but the yield of mature enzyme is very low); Pyrococcus furiosus [Gao 2017]
- D161A/D163A/D165A (maturation defective variant); Pyrococcus furiosus [Gao 2017]
- D161A/D163A/D165A/S441A (the D161A/D163A/D165A/S441A proform degrades more than the the S441A proform at 95°C, confirming that the replacement of Asp161, Asp163, and Asp165 with Ala affects structural stability of the proform and makes it more susceptible to thermogenic hydrolysis); Pyrococcus furiosus [Gao 2017]
- D161A/D165A (maturation defective variant); Pyrococcus furiosus [Gao 2017]
- D161N/D163N/D165N (the variant proform is capable of maturation, but the yield of mature enzyme is very low. Heat inactivation profile at 95° is similar to wild-type enzyme, either in the absence or presence of EGTA. Similar activity levels as cpompared to wild-type enzyme); Pyrococcus furiosus [Gao 2017]
- D163A (the variant proform is capable of maturation, but the yield of mature enzyme is very low. Heat inactivation profile at 95° is similar to wild-type enzyme, either in the absence or presence of EGTA. Slightly lower activity levels as cpompared to wild-type enzyme); Pyrococcus furiosus [Gao 2017]
- D163A/D165A (the variant proform is capable of maturation, but the yield of mature enzyme is very low); Pyrococcus furiosus [Gao 2017]
- D165A (the variant proform is capable of maturation, but the yield of mature enzyme is very low); Pyrococcus furiosus [Gao 2017]
- D167A/D170A/E171A (maturation defective variant); Pyrococcus furiosus [Gao 2017]
- D55A (after teatment at 95°C for 12 h the mutant enzyme displays similar levels of residual activity to that of the wild-type enzyme. When incubated with 2 mM EDTA at 95°C for 10 min, the mutant enzyme is completely inactivated, whereas the wild-type enzyme displays a residual activity of 52.6%); Pyrococcus furiosus [Zeng 2014]
- D55A/D58A (mutant enzyme is capable of maturation at 95°C and also exhibits thermal stability similar to wild-type enzyme in the absence of chelating agents); Pyrococcus furiosus [Zeng 2014]
- D55A/D58A/E59A (the proform of the mutant enzyme is unable to mature at 95°C); Pyrococcus furiosus [Zeng 2014]
- D55A/E59A (less stable than wild-type enzyme under non-chelating conditions); Pyrococcus furiosus [Zeng 2014]
- D55N/D58N/E59Q (less stable than wild-type enzyme under non-chelating conditions); Pyrococcus furiosus [Zeng 2014]
- D58A (after teatment at 95°C for 12 h the mutant enzyme displays similar levels of residual activity to that of the wild-type enzyme. When incubated with 2 mM EDTA at 95°C for 10 min, the mutant enzyme retains 9.6% of its original activity, whereas the wild-type enzyme displays a residual activity of 52.6%); Pyrococcus furiosus [Zeng 2014]
- D58A/E59A (less stable than wild-type enzyme under non-chelating conditions); Pyrococcus furiosus [Zeng 2014]
- D818N/D820N (half-life at 95°C is 18 h compared to 12 h for wild-type enzyme); Pyrococcus furiosus [Gao 2017]
- D818N/D820N (half-life of the mutant enzyme at 95°C is 18 h, compared to 12 h measured for the wild-type enzyme. Inactivation of the enzymes at 100-115°C results in retention of a higher level of its original activity by the mutant enzyme compared to wild-type enzyme. The mutant enzyme displays higher specific activity towards azocasein than wild-type enzyme in the temperature range of 50-110°C. The mutant enzyme also shows higher initial velocity of hydrolysis than wild-type enzyme with azocasein or succinyl-Ala-Ala-Pro-Lys-4-nitroanilide as substrate); Pyrococcus furiosus [Zeng 2014]
- E59A (after teatment at 95°C for 12 h the mutant enzyme exhibits a slightly lower residual activity than wild-type enzyme. When incubated with 2 mM EDTA at 95°C for 10 min, the mutant enzyme is completely inactivated, whereas the wild-type enzyme displays a residual activity of 52.6%); Pyrococcus furiosus [Zeng 2014]
- F135R (the thermostability of the variant does not change under nonchelating conditions compared to that of the wild-type. The variant shows a lower level of residual activity than the wild-type enzyme following incubation with EGTA at 95°C. This result implies that a positively charged Arg residue in Dx[DN]xDG motif 1 affects calcium binding at the Ca3 site); Pyrococcus furiosus [Gao 2017]
- N134A (the purified mature form of the variant enzyme exhibits specific activity similar to that of wild-type enzyme. The heat inactivation profile of the mutant enzyme is similar to that of the wild-type enzyme at 95°C. It retains lower residual activities than that of the wild-type enzyme following incubation with EGTA at 95°C. These data indicate that the mutated residue is involved in calcium binding at the Ca3 site, which is required to stabilize pyrolysin); Pyrococcus furiosus [Gao 2017]
- N134A/D136A (the purified mature form of the variant enzyme exhibits specific activity similar to that of wild-type enzyme. In the presence of EGTA, the protein quantity of very unstable variants enzyme does not decrease as much as that of the wild-type enzyme following heat treatment at 95°C); Pyrococcus furiosus [Gao 2017]
- R249E (the mutation within insert IS29 improves enzyme thermostability and resistance to salt-induced autocleavage. This is likely due to removing unfavorable electrostatic interactions involving Arg249. Half-life at 95°C is 18 h compared to 12 h for wild-type enzyme); Pyrococcus furiosus [Gao 2017]
- R249E/D818N/D820N (the mutant enzyme is both resistant to salt induced autocleavage and exhibits a remarkably long half-life of approximately 36 h at 95°C. Half-life at 95°C is 36 h compared to 12 h for wild-type enzyme); Pyrococcus furiosus [Gao 2017]
- R276A (after teatment at 95°C for 12 h the mutant enzyme displays similar levels of residual activity to that of the wild-type enzyme. When incubated with 2 mM EDTA at 95°C for 10 min, the mutant enzyme retains 9.6% of its original activity, whereas the wild-type enzyme displays a residual activity of 52.6%); Pyrococcus furiosus [Zeng 2014]

Subunits:
- x * 105000, high-molecular weight form, SDS-PAGE; Pyrococcus furiosus [de Vos 2001]
- x * 150000, SDS-PAGE, after acid denaturation, high molecular weight pyrolysin; Pyrococcus furiosus [Voorhorst 1996]
- x * 155000, calculated from sequence of pyrolysin precursor, high molecular weight pyrolysin; Pyrococcus furiosus [Voorhorst 1996]
- x * 80000, low-molecular weight form, SDS-PAGE; Pyrococcus furiosus [de Vos 2001]

Molecular weight:
- two proteolytically active fractions designated as high and low molecular weight pyrolysin; Pyrococcus furiosus [Voorhorst 1996]
- 105000 Da (x * 105000, high-molecular weight form, SDS-PAGE); Pyrococcus furiosus [de Vos 2001]
- 150000 Da (x * 150000, SDS-PAGE, after acid denaturation, high molecular weight pyrolysin); Pyrococcus furiosus [Voorhorst 1996]
- 155000 Da (x * 155000, calculated from sequence of pyrolysin precursor, high molecular weight pyrolysin); Pyrococcus furiosus [Voorhorst 1996]
- 80000 Da (x * 80000, low-molecular weight form, SDS-PAGE); Pyrococcus furiosus [de Vos 2001]

pH optimum:
- 6.5-10.5 (broad pH range with at least 50% of its maximal activity between pH 6.5 and 10.5); Pyrococcus furiosus [Eggen 1990]
- 7.5 (assay at); Pyrococcus furiosus [Dai 2012, Voorhorst 1996]
- 7.8 (assay at); Pyrococcus furiosus [Zeng 2014]

Temperature optimum:
- 110 °C (wild-type enzyme and mutant enzyme D818N/D820N); Pyrococcus furiosus [Zeng 2014]
- 115 °C; Pyrococcus furiosus [Eggen 1990]
- 90 °C (assay at); Pyrococcus furiosus [Dai 2012]
- 95 °C (assay at); Pyrococcus furiosus [Voorhorst 1996, Zeng 2014]

Temperature range:
- 90-120 °C (90°C: about 60% of maximal activity, 120°C: about 70% of maximal activity); Pyrococcus furiosus [Zeng 2014]

Thermal stability:
- extra structural elements play a crucial role in adapting pyrolysin to hyperthermal environments; Pyrococcus furiosus [Gao 2017]
- 100 °C (half-life: 4 h); Pyrococcus furiosus [de Vos 2001]
- 100 °C (t1/2: 240 min); Pyrococcus furiosus [Eggen 1990]
- 105 °C (20 min, wild-type enzyme loses about 45% of its activity, mutant enzyme D818N/D820N loses about 30% of its activity); Pyrococcus furiosus [Zeng 2014]
- 105 °C (t1/2: 20 min); Pyrococcus furiosus [Eggen 1990]
- 110 °C (5 min, wild-type enzyme loses about 30% of its activity, mutant enzyme D818N/D820N loses about 20% of its activity); Pyrococcus furiosus [Zeng 2014]
- 110 °C (t1/2: 3 min); Pyrococcus furiosus [Eggen 1990]
- 115 °C (5 min, wild-type enzyme loses about 75% of its activity, mutant enzyme D818N/D820N loses about 70% of its activity); Pyrococcus furiosus [Zeng 2014]
- 80 °C (t1/2 is above 6000 min); Pyrococcus furiosus [Eggen 1990]
- 95 °C (half-life of wild-type enzyme: 12 h, half-life of mutant enzyme D818N/D820N is 18 h); Pyrococcus furiosus [Zeng 2014]
- 95 °C (half-life: 12 h (wild-type enzyme), 18 h (mutant enzymes R249E and D818N/D820N), 36 h (R249E/D818N/D820N)); Pyrococcus furiosus [Gao 2017]
- 95 °C (t1/2: 540 min); Pyrococcus furiosus [Eggen 1990]

Stability:
- binding of Ca2+ increases the stability of the PPC domain and, in turn, stabilizes the global structure of the enzyme by modulating interdomain interactions; Pyrococcus furiosus [Zeng 2014]
- four inserts in the catalytic domain of hyperthermostable pyrolysin contribute to the folding, maturation, stability, and activity of the enzyme at high temperatures. The modification of extra structural elements in pyrolysin-like proteases is a promising strategy for modulating global structure stability and enzymatic activity of this class of protease; Pyrococcus furiosus [Gao 2017]
- glycoprotein; Pyrococcus furiosus [de Vos 2001]
- supplementation of Na+, Ca2+, or Mg2+ salts at concentrations similar to those in seawater destabilizes recombinant pyrolysin. Ca2+ and Mg2+ are stronger denaturants than Na+ for pyrolysin. Ca2+ also acts a stabilizer of pyrolysin by binding to the enzyme at specific sites. The destabilizing effect of metal ions on pyrolysin appears to be related to the disturbance of surface electrostatic interactions of the enzyme; Pyrococcus furiosus [Zeng 2014]

Oxidation stability:
- oxygen-stable enzyme; Pyrococcus furiosus [Eggen 1990]

Organic solvents:
- SDS (mature insert-deletion variants are characterized and show that insert IS29 and insert IS8 contribute to enzyme activity and stability, respectively. In the presence of NaCl, pyrolysin undergoes autocleavage at two sites. One within insert IS29 and the other in insert IS27. Disrupting the ion pairs in IS27 and IS8 induces autocleavage in the absence of salts. Autocleavage products combine noncovalently to form an active, nicked enzyme that is resistant to SDS and urea denaturation); Pyrococcus furiosus [Gao 2017]
- urea (mature insert-deletion variants are characterized and show that insert IS29 and insert IS8 contribute to enzyme activity and stability, respectively. In the presence of NaCl, pyrolysin undergoes autocleavage at two sites. One within insert IS29 and the other in insert IS27. Disrupting the ion pairs in IS27 and IS8 induces autocleavage in the absence of salts. Autocleavage products combine noncovalently to form an active, nicked enzyme that is resistant to SDS and urea denaturation); Pyrococcus furiosus [Gao 2017]

Cloning:
- expression in Escherichia coli BL21-CodonPlus; Pyrococcus furiosus [Gao 2017]
- expression in Escherichia coli. At high temperatures, pyrolysin proform (Pls) is converted to mature pyrolysin (mPls) via autoprocessing of both the N- and C-terminal propeptides; Pyrococcus furiosus [Zeng 2014]
- the recombinant proform of Pyrococcus furiosus pyrolysin and several N- and C-terminal deletion mutants are successfully expressed in Escherichia coli; Pyrococcus furiosus [Dai 2012]

References:
[Dai 2012] Dai, Z.; Fu, H.; Zhang, Y.; Zeng, J.; Tang, B.; Tang, X.F. Insights into the maturation of hyperthermophilic pyrolysin and the roles of its N-terminal propeptide and long C-terminal extension (2012), Appl. Environ. Microbiol., 78, 4233-4241.
[Eggen 1990] Eggen, R.; Geerling, A.; Watts, J.; de Vos,W.M. Characterization of pyrolysin, a hyperthermoactive serine protease from the archaebacterium Pyrococcus furiosus (1990), FEMS Microbiol. Lett., 71, 17-20.
[Voorhorst 1996] Voorhorst, W.G.; Eggen, R.I.; Geerling, A.C.; Platteeuw, C.; Siezen, R.J.; Vos, W.M. Isolation and characterization of the hyperthermostable serine protease, pyrolysin, and its gene from the hyperthermophilic archaeon Pyrococcus furiosus (1996), J. Biol. Chem., 271, 20426-20431.
[de Vos 2001] de Vos, W.M.; Voorhorst, W.G.; Dijkgraaf, M.; Kluskens, L.D.; van der Oost, J.; Siezen, R.J. Purification, characterization, and molecular modeling of pyrolysin and other extracellular thermostable serine proteases from hyperthermophilic microorganisms (2001), Methods Enzymol., 330, 383-393.
[Zeng 2014] Zeng, J.; Gao, X.; Dai, Z.; Tang, B.; Tang, X.F. Effects of metal ions on stability and activity of hyperthermophilic pyrolysin and further stabilization of this enzyme by modification of a Ca2+-binding site (2014), Appl. Environ. Microbiol., 80, 2763-2772.
[Gao 2017] Gao, X.; Zeng, J.; Yi, H.; Zhang, F.; Tang, B.; Tang, X.F. Four inserts within the catalytic domain confer extra stability and activity to hyperthermostable pyrolysin from Pyrococcus furiosus (2017), Appl. Environ. Microbiol., 83, e03228-16 .